# calcidiol
Type: small molecule
Organism: Homo sapiens
Identifier: CHEBI:17933

Curated causal relations that act on it:
CYP2R1 (Vitamin D 25-hydroxylase) up-regulates the quantity of calcidiol (small molecule) by chemical modification.
  Evidence (PMID 30080183; Homo sapiens, liver): Vitamin D-binding protein transports vitamin D to the liver, where it undergoes 25-hydroxylation by CYP2R1. CYP27B1 further hydroxylates 25-hydroxyvitamin D at the 1-alpha position, resulting in the formation of the active hormone 1,25-dihydroxyvitamin D.

vitamin D (small molecule) up-regulates the quantity of calcidiol (small molecule) as its precursor.
  Evidence (PMID 30080183; Homo sapiens, liver): Vitamin D-binding protein transports vitamin D to the liver, where it undergoes 25-hydroxylation by CYP2R1. CYP27B1 further hydroxylates 25-hydroxyvitamin D at the 1-alpha position, resulting in the formation of the active hormone 1,25-dihydroxyvitamin D.

CYP27B1 (25-hydroxyvitamin D-1 alpha hydroxylase, mitochondrial) down-regulates the quantity of calcidiol (small molecule) by chemical modification.
  Evidence (PMID 12050193; Homo sapiens, kidney): The rate-limiting, hormonally regulated step in the biological activation of vitamin D is its 1alpha-hydroxylation to 1,25-dihydroxyvitamin D [1,25-(OH)(2)D] in the kidney, catalyzed by the mitochondrial cytochrome P450 enzyme, P450c1alpha.